Complex: PLC-gamma-2-Syk-LAT-FcR-gamma complex
Species: Homo sapiens
Database: CORUM
Description: Analyses done with different GST-PLC-gamma-2 fusion proteins from resting and CRP (collagen-related peptide) stimulated platelets.
Functions: cell surface receptor protein tyrosine kinase signaling pathway; blood coagulation; phosphatidylinositol-mediated signaling
Cell line: platelet
Purification: pull down
Reference: PMID 10469124

Subunits (4):
- FCGR1A (Fc gamma receptor Ia): High affinity immunoglobulin gamma Fc receptor I
- LAT (linker for activation of T cells): Linker for activation of T-cells family member 1
- PLCG2 (phospholipase C gamma 2): 1-phosphatidylinositol 4,5-bisphosphate phosphodiesterase gamma-2
- SYK (spleen associated tyrosine kinase): Tyrosine-protein kinase SYK
